Type: protein
Organism: Homo sapiens

Curated causal relations that act on it:
1. SOHLH1 (Spermatogenesis- and oogenesis-specific basic helix-loop-helix-containing protein 1) increases the expression of [this protein] by transcriptional regulation.
  Evidence (PMID 16690745; Homo sapiens, HEK-293 cell): Cotransfection of a mouse Sohlh1 expression vector with E box-containing promoter regions of mouse Lhx8, Zp1, and [this protein] fused to luciferase resulted in significant transactivation . Mutation of the E box sequences abolished SOHLH1-dependent stimulation. Thus, Lhx8, Zp1, and [this protein] are likely direct downstream target genes of SOHLH1 through the E box elements in their promoters.

Regulated entity: ZP3
Identifier: P21754
Protein name: Zona pellucida sperm-binding protein 3